2-(2-chloro-4-iodophenylamino)-N-cyclopropylmethoxy-3,4-difluorobenzamide
Mus musculus, Comparative Toxicogenomics Database, MeSH C120227

2-(2-chloro-4-iodophenylamino)-N-cyclopropylmethoxy-3,4-difluorobenzamide results in decreased activity of protein:
- Mapk1, Mapk3 (PMID 29149324)
- Map2k1 (PMID 10998351)

2-(2-chloro-4-iodophenylamino)-N-cyclopropylmethoxy-3,4-difluorobenzamide results in decreased expression of mRNA:
- Serpine1 (PMID 37712947)

Interactions in context:
- 2-(2-chloro-4-iodophenylamino)-N-cyclopropylmethoxy-3,4-difluorobenzamide inhibits the reaction [cypermethrin results in increased expression of CGA mRNA] (PMID 29149324)
- 2-(2-chloro-4-iodophenylamino)-N-cyclopropylmethoxy-3,4-difluorobenzamide inhibits the reaction [DDT results in increased expression of CGA mRNA] (PMID 24814263)
- 2-(2-chloro-4-iodophenylamino)-N-cyclopropylmethoxy-3,4-difluorobenzamide inhibits the reaction [Methoxychlor results in increased expression of CGA mRNA] (PMID 24814263)
- 2-(2-chloro-4-iodophenylamino)-N-cyclopropylmethoxy-3,4-difluorobenzamide inhibits the reaction [EGF protein results in increased activity of MAPK1 protein] (PMID 10998351)
- 2-(2-chloro-4-iodophenylamino)-N-cyclopropylmethoxy-3,4-difluorobenzamide inhibits the reaction [Morphine results in increased expression of EGR4 mRNA] (PMID 22454534)
- 2-(2-chloro-4-iodophenylamino)-N-cyclopropylmethoxy-3,4-difluorobenzamide inhibits the reaction [cypermethrin results in increased expression of FSHB mRNA] (PMID 29149324)
- 2-(2-chloro-4-iodophenylamino)-N-cyclopropylmethoxy-3,4-difluorobenzamide inhibits the reaction [DDT results in increased expression of FSHB mRNA] (PMID 24814263)
- 2-(2-chloro-4-iodophenylamino)-N-cyclopropylmethoxy-3,4-difluorobenzamide inhibits the reaction [Methoxychlor results in increased expression of FSHB mRNA] (PMID 24814263)
- [2-(2-chloro-4-iodophenylamino)-N-cyclopropylmethoxy-3,4-difluorobenzamide co-treated with SU 5402 co-treated with Chir 99021] results in decreased expression of HES5 mRNA (PMID 20865013)
- 2-(2-chloro-4-iodophenylamino)-N-cyclopropylmethoxy-3,4-difluorobenzamide inhibits the reaction [cypermethrin results in increased expression of LHB mRNA] (PMID 29149324)
- 2-(2-chloro-4-iodophenylamino)-N-cyclopropylmethoxy-3,4-difluorobenzamide inhibits the reaction [DDT results in increased expression of LHB mRNA] (PMID 24814263)
- 2-(2-chloro-4-iodophenylamino)-N-cyclopropylmethoxy-3,4-difluorobenzamide inhibits the reaction [Methoxychlor results in increased expression of LHB mRNA] (PMID 24814263)
- 2-(2-chloro-4-iodophenylamino)-N-cyclopropylmethoxy-3,4-difluorobenzamide inhibits the reaction [RAF1 protein results in increased activity of MAP2K1 protein] (PMID 10998351)
- 2-(2-chloro-4-iodophenylamino)-N-cyclopropylmethoxy-3,4-difluorobenzamide inhibits the reaction [DDT results in increased phosphorylation of MAPK1 protein] (PMID 24814263)
- 2-(2-chloro-4-iodophenylamino)-N-cyclopropylmethoxy-3,4-difluorobenzamide inhibits the reaction [Methoxychlor results in increased phosphorylation of MAPK1 protein] (PMID 24814263)
- 2-(2-chloro-4-iodophenylamino)-N-cyclopropylmethoxy-3,4-difluorobenzamide inhibits the reaction [VEGFC protein results in increased phosphorylation of MAPK1 protein] (PMID 29169284)
- 2-(2-chloro-4-iodophenylamino)-N-cyclopropylmethoxy-3,4-difluorobenzamide inhibits the reaction [DDT results in increased phosphorylation of MAPK3 protein] (PMID 24814263)
- 2-(2-chloro-4-iodophenylamino)-N-cyclopropylmethoxy-3,4-difluorobenzamide inhibits the reaction [Methoxychlor results in increased phosphorylation of MAPK3 protein] (PMID 24814263)
- 2-(2-chloro-4-iodophenylamino)-N-cyclopropylmethoxy-3,4-difluorobenzamide inhibits the reaction [VEGFC protein results in increased phosphorylation of MAPK3 protein] (PMID 29169284)
- [2-(2-chloro-4-iodophenylamino)-N-cyclopropylmethoxy-3,4-difluorobenzamide co-treated with SU 5402 co-treated with Chir 99021] results in decreased expression of NES mRNA (PMID 20865013)
- 2-(2-chloro-4-iodophenylamino)-N-cyclopropylmethoxy-3,4-difluorobenzamide inhibits the reaction [flavone results in increased expression of SOCS3 mRNA] (PMID 23782265)
- 2-(2-chloro-4-iodophenylamino)-N-cyclopropylmethoxy-3,4-difluorobenzamide inhibits the reaction [flavone results in increased expression of SOCS3 protein] (PMID 23782265)
- [2-(2-chloro-4-iodophenylamino)-N-cyclopropylmethoxy-3,4-difluorobenzamide co-treated with SU 5402 co-treated with Chir 99021] results in decreased expression of SYP mRNA (PMID 20865013)
- [2-(2-chloro-4-iodophenylamino)-N-cyclopropylmethoxy-3,4-difluorobenzamide co-treated with SU 5402 co-treated with Chir 99021] results in decreased expression of TUBB3 mRNA (PMID 20865013)

Effects on cell and tissue processes:
- 2-(2-chloro-4-iodophenylamino)-N-cyclopropylmethoxy-3,4-difluorobenzamide results in decreased cellular metabolic process, in Spermatogonia, Cell Line, Transformed (PMID 29169284)
- VEGFC protein inhibits the reaction [2-(2-chloro-4-iodophenylamino)-N-cyclopropylmethoxy-3,4-difluorobenzamide results in decreased cellular metabolic process], in Spermatogonia, Cell Line, Transformed (PMID 29169284)
- 2-(2-chloro-4-iodophenylamino)-N-cyclopropylmethoxy-3,4-difluorobenzamide inhibits the reaction [cypermethrin results in increased positive regulation of ERK1 and ERK2 cascade], in Gonadotrophs, Cell Line (PMID 29149324)
